MNXR107231: L-carnitinamide amidohydrolase

Reaction: (R)-carnitine + NH4(+) = (R)-carnitinamide + H2O
Mass and charge balanced.
EC numbers: 3.5.1.73 (carnitinamidase)

The same reaction in each source database:
- KEGG R01922 (L-carnitinamide amidohydrolase): L-Carnitinamide + H2O <=> L-Carnitine + Ammonia + H+
- MetaCyc CARNITINAMIDASE-RXN: H2O + L-carnitinamide => L-carnitine + ammonium
- Rhea 17537: (R)-carnitinamide + H2O = (R)-carnitine + NH4(+)
- ModelSEED rxn01408 (L-Carnitinamide amidohydrolase; L-carnitinamidase; L-carnitinamide amidohydrolase; L-carnitine amidase; R01922; carnitinamidase; carnitine amidase): H2O + L-Carnitinamide = NH3 + Carnitine
- ModelSEED rxn48073: H2O + L-Carnitinamide = Carnitine + NH4+
